isoniazid activation

Organisms with evidence: Mycobacterium tuberculosis H37Rv
Source: MetaCyc
The source copy stores no step order; order and directions below are inferred from shared metabolites.

Reaction steps:
1. 2 isoniazid + hydrogen peroxide => 2 isonicotinate acyl radical + 2 H2O + 2 diazene (RXN-18721)
   enzyme: isoniazide peroxidase [Mycobacterium tuberculosis], encoded by katG (Rv1908c); cofactors: heme b; located in inner membrane (sensu Actinobacteria), cytosol, cell wall (sensu Actinobacteria), extracellular space
2. 2 isonicotinate acyl radical + NADH + NAD+ => 2 isonicotinate acyl-NADH adduct + H+ (RXN-18722; spontaneous)

Genes (1): katG

Identifier: PWY-7896
Pathway class: Metabolite Activation
Expected taxonomic range: Corynebacterineae
